Kinetic measurements of one enzymatic reaction
Bacillus subtilis: NAD+ nucleosidase (EC 3.2.2.5). Source: The pyridine nucleosidase from Bacillus subtilis. Kinetic properties and enzyme-inhibitor interactions (PMID 241299).
  forward direction; pH 7.5, 37 °C; concentration(unknown compound) 3.2e-05 mg/ml, Km(NAD+) 0.0005 M
  forward direction; inhibited by thio-NAD+; rate law Noncompetitive inhibition; pH 7.5, 37 °C; Ki(thio-NAD+) 4e-05 M, concentration(unknown compound) 3.2e-05 mg/ml, concentration(thio-NAD+) 1.6e-05 mg/ml
  forward direction; inhibited by beta-D-Glucosylpoly(ribitol phosphate); rate law Competitive inhibition; pH 7.5, 37 °C; concentration(beta-D-Glucosylpoly(ribitol phosphate)) 1.6e-05 mg/ml, Ki(beta-D-Glucosylpoly(ribitol phosphate)) 0.0008 M, concentration(unknown compound) 3.2e-05 mg/ml
  forward direction; inhibited by 3-Acetylpyridine-adenine dinucleotide; rate law Inhibition; pH 7.5, 37 °C; Ki(3-Acetylpyridine-adenine dinucleotide) 0.001 M, concentration(3-Acetylpyridine-adenine dinucleotide) 1.6e-05 mg/ml, concentration(unknown compound) 3.2e-05 mg/ml
  forward direction; inhibited by Nicotinylhydroxamic acid-DPN+; rate law Inhibition; pH 7.5, 37 °C; Ki(Nicotinylhydroxamic acid-DPN+) 0.0012 M, concentration(unknown compound) 3.2e-05 mg/ml, concentration(Nicotinylhydroxamic acid-DPN+) 1.6e-05 mg/ml
  forward direction; inhibited by Deamino-NAD+; rate law Inhibition; pH 7.5, 37 °C; concentration(Deamino-NAD+) 1.6e-05 mg/ml, concentration(unknown compound) 3.2e-05 mg/ml, Ki(Deamino-NAD+) 0.005 M
  forward direction; inhibited by ADPribose; rate law Inhibition; pH 7.5, 37 °C; concentration(unknown compound) 3.2e-05 mg/ml, concentration(ADPribose) 1.6e-05 mg/ml, Ki(ADPribose) 0.0081 M
Bos taurus: NAD+ nucleosidase (EC 3.2.2.5). Source: Inhibition of spleen diphosphopyridine nucleotidase by nicotinamide, an exchange reaction (PMID 13034774).
  forward direction; tissue spleen; concentration(Enzyme) 5.55e-05 katal l^-1, IC50(Nicotinamide) 0.00151 M, concentration(NAD+) 6.5e-07 M
  forward direction; tissue spleen; pH 7.2, 37 °C; concentration(NAD+) 0.00064 to 0.02 M, Km(NAD+) 0.0002 M
Homo sapiens: Pentosyltransferases (EC 2.4.2), PARP9 (Q8IXQ6), DTX3L (Q8TDB6). Source: Ubiquitin Modification by the E3 Ligase/ADP-Ribosyltransferase Dtx3L/Parp9 (PMID 28525742).
  forward direction; recombinant; 30 °C; concentration(unknown compound) 0.01 mg/ml, concentration(NAD+) 2e-05 to 0.0005 M, Km(NAD+) 0.000197 ± 6.4e-05 M
Homo sapiens: NAD+ nucleosidase (EC 3.2.2.5). Source: NAD-dependent inhibition of the NAD-glycohydrolase activity in A549 cells (PMID 12083366).
  forward direction; tissue A-549 cell; rate law Michaelis-Menten; pH 7.4, 30 °C; Km(NAD+) 0.00026 ± 7e-05 M, concentration(NAD+) 0 to 0.0001 M, Vmax 7.889e-10 ± 1.972e-10 mol s^-1 g^-1
Homo sapiens: NAD+ nucleosidase (EC 3.2.2.5), CD38 (P28907). Source: Identification of the enzymatic active site of CD38 by site-directed mutagenesis (PMID 10781610).
  forward direction
  values for mutant CD38 W125F, pH 7.8, 22.0 °C: Km(NAD+) 1.8e-05 M
  values for mutant CD38 W125Y, pH 7.8, 22.0 °C: Km(NAD+) 6e-06 M
Homo sapiens: NAD+ nucleosidase (EC 3.2.2.5), CD38 (P28907). Source: A Single Residue at the Active Site of CD38 Determines Its NAD Cyclizing and Hydrolyzing Activities (PMID 11278881).
  forward direction; recombinant; pH 7.8, 21 °C; concentration(unknown compound) 0.0001 to 0.00034 mg/ml, concentration(NAD+) 7e-06 to 0.00016 M, Km(NAD+) 4.8e-05 ± 4e-06 M, Vmax 0.001438 ± 9.333e-05 mol s^-1 g^-1
  forward direction
Mus musculus: NAD+ nucleosidase (EC 3.2.2.5), Art2a (P17981). Source: Mouse T-cell antigen rt6.1 has thiol-dependent NAD glycohydrolase activity (PMID 11011142).
  forward direction; tissue spleen; cofactor 1,4-Dithiothreitol; rate law Michaelis-Menten; recombinant; 37 °C; Vmax/Km(NAD+) 0.001139 l g^-1 s^-1, concentration(1,4-Dithiothreitol) 3e-05 M, Vmax 3.611e-07 ± 8.333e-08 mol s^-1 g^-1, concentration(unknown compound) 0.046 mg/ml, Km(NAD+) 0.00032 ± 9e-05 M
  forward direction; tissue spleen; cofactor 1,4-Dithiothreitol; rate law Michaelis-Menten; recombinant; 37 °C; Vmax 2.694e-06 ± 3.889e-07 mol s^-1 g^-1, concentration(1,4-Dithiothreitol) 0.002 M, Km(NAD+) 0.00012 ± 2e-05 M, Vmax/Km(NAD+) 0.0225 l g^-1 s^-1, concentration(unknown compound) 0.0092 mg/ml
Neurospora crassa: NAD+ nucleosidase (EC 3.2.2.5). Source: Inhibition of spleen diphosphopyridine nucleotidase by nicotinamide, an exchange reaction (PMID 13034774).
  forward direction
Oryctolagus cuniculus: NAD(P)+ nucleosidase (EC 3.2.2.6). Source: Purification and characterization of a pyridine nucleotide glycohydrolase from rabbit spleen (PMID 2613697).
  forward direction; tissue spleen; rate law Michaelis-Menten; pH 6.5, 39 °C; concentration(Nicotinamide) 0 to 0.004 M, Vmax/Km(Nicotinamide) 0.605 l g^-1 s^-1, Vmax 0.0002517 mol s^-1 g^-1, Km(Nicotinamide) 0.00042 M, concentration(unknown compound) 0.0037 mg/ml
  forward direction; tissue spleen; rate law Michaelis-Menten; pH 6.5, 39 °C; Vmax 0.0006067 mol s^-1 g^-1, concentration(Nicotinamide) 0 to 0.004 M, Vmax/Km(Nicotinamide) 0.4233 l g^-1 s^-1, Km(Nicotinamide) 0.00143 M, concentration(unknown compound) 0.0037 mg/ml
Plasmodium falciparum: protein acetyllysine N-acetyltransferase (EC 2.3.1.286), Sir2A (Q8IE47). Source: Plasmodium falciparum Sir2 is an NAD+-dependent deacetylase and an acetyllysine-dependent and acetyllysine-independent NAD+ glycohydrolase (PMID 18729382).
  forward direction; recombinant; 30 °C; concentration(unknown compound) 2e-06 to 4e-06 M, concentration(NAD+) 0.0004 M, kcat 0.0012 ± 0.0002 s^-1
Pseudomonas aeruginosa: Pentosyltransferases (EC 2.4.2), eta (P11439). Source: Active Site Mutations of Pseudomonas aeruginosa Exotoxin A (PMID 7822295).
  forward direction; pH 8, 15 °C; Km(NAD+) 0.000156 M, concentration(unknown compound) 0.04 mg/ml, Vmax 6.167e-08 mol s^-1 g^-1, concentration(NAD+) 1e-05 to 0.0018 M, kcat/Km(NAD+) 27.78 M^-1 s^-1, kcat 0.004167 s^-1
  forward direction
Rattus norvegicus: NAD+ nucleosidase (EC 3.2.2.5). Source: NAD glycohydrolases from rat liver nuclei (PMID 6246387).
  forward direction; tissue liver; pH 7.5, 37 °C; Km(NAD+) 2.85e-05 M, concentration(NAD+) 0 to 0.0001 M
  forward direction; tissue liver; rate law Noncompetitive product inhibition; pH 7.5, 37 °C; Ki(Nicotinamide) 0.08 M, concentration(NAD+) 0.0001 M
  forward direction; tissue liver; pH 7.5, 37 °C; Km(NAD+) 6e-05 M, concentration(NAD+) 0 to 0.0001 M
Sphingobacterium faecium: NAD+ nucleosidase (EC 3.2.2.5), cap12 (A0A2T5Y4G4). Source: STING cyclic dinucleotide sensing originated in bacteria (PMID 32877915).
  forward direction; activated by c-di-GMP; rate law Michaelis-Menten; recombinant; 25 °C; kcat 2.3 s^-1, concentration(unknown compound) 5e-08 M, Km(NAD+) 2.7e-05 M, concentration(NAD+) 0 to 0.001 M, kcat/Km(NAD+) 8.5e+04 M^-1 s^-1, concentration(c-di-GMP) 2e-06 M
Streptococcus equisimilis: NAD+ nucleosidase (EC 3.2.2.5), nga (Q5R2E3). Source: Studies on streptococcal NAD-glycohydrolase. Copurification of streptodornase A (PMID 9331723).
  forward direction; rate law Michaelis-Menten; recombinant; 37 °C; Vmax 0.3 M s^-1 g^-1, Km(NAD+) 0.000457 M
Streptococcus pyogenes: NAD+ nucleosidase (EC 3.2.2.5), nga (Q5R2E0). Source: Purification and properties of streptococcal nicotinamide adenine dinucleotide glycohydrolase (PMID 236282).
  forward direction; rate law Michaelis-Menten; pH 7.3, 37 °C; Km(NAD+) 5.1e-07 M

Reaction: NAD+ + H2O <-> Nicotinamide + ADPribose (SABIO-RK)